PKD2L1
Type: protein
Organism: Homo sapiens
Identifier: Q9P0L9
Protein name: Polycystin-2-like protein 1

Curated causal relations that act on it:
PRKACA (cAMP-dependent protein kinase catalytic subunit alpha) up-regulates the activity of PKD2L1 by phosphorylation at Ser686 (LGRSIVSsPQGKSGP), Ser685 (KLGRSIVsSPQGKSG), Ser682 (EIEKLGRsIVSSPQG).
  Evidence (PMID 29230552; in vitro): PKD2L1 channel activation by PKA phosphorylation. In this study, we observed the activity of PKD2L1 channel increased by the downstream cascades of β2AR and found the clustered phosphorylation sites, Ser-682, Ser-685, and Ser-686 that are significant in the channel regulation by phosphorylation.

CAMK2A (Calcium/calmodulin-dependent protein kinase type II subunit alpha) down-regulates the activity of PKD2L1 by phosphorylation at Thr591 (LKQGYNKtLLRLRLR).
  Evidence (PMID 37193065; in vitro): CaM inhibits the function of TRPP3 through promoting CaMK2's phosphorylation towards T591 on TRPP3.